5-hydroxytryptamine (Serotonin) receptor 4 isoform b (gene HTR4, UniProt Q5E9Q5, BMDBP02217)

Organism: Bos taurus
Type: enzyme
General function: Involved in G-protein coupled receptor activity

Associated metabolites:
Serotonin